neurosporene biosynthesis

Organisms with evidence: Streptomyces griseus, Synechococcus elongatus PCC 7942 = FACHB-805, Phaffia rhodozyma, Myxococcus xanthus, Rhodobacter capsulatus, Arabidopsis thaliana, Narcissus pseudonarcissus, Zea mays, Botryococcus braunii, Rubrivivax gelatinosus, Neurospora crassa
Source: MetaCyc

Identifier: PWY-6287
Pathway class: C40 Carotenoid Biosynthesis
Part of: trans-lycopene biosynthesis I
Expected taxonomic range: Bacteria
Key reactions: phytoene desaturase (lycopene-forming)

Steps:
1. 2 geranylgeranyl diphosphate => prephytoene diphosphate + diphosphate (EC 2.5.1.32; 2.5.1.32-RXN)
   enzyme: bifunctional phytoene synthase/lycopene cyclase [Streptomyces griseus], encoded by crtB (P54977)
   enzyme: bifunctional phytoene synthase/lycopene cyclase [Synechococcus elongatus], encoded by crtB (Synpcc7942_1984)
   enzyme: bifunctional phytoene synthase/lycopene cyclase [Xanthophyllomyces dendrorhous], encoded by crtYB (Q7Z859)
   enzyme: bifunctional phytoene synthase/lycopene cyclase [Myxococcus xanthus], encoded by crtB (Q50892)
   enzyme: bifunctional phytoene synthase/lycopene cyclase [Rhodobacter capsulatus], encoded by crtB (RCAP_rcc00680)
   enzyme: bifunctional phytoene synthase/lycopene cyclase [Arabidopsis thaliana], encoded by PSY (At5g17230)
   enzyme: bifunctional phytoene synthase/lycopene cyclase [Narcissus pseudonarcissus], encoded by PSY (P53797); located in thylakoid membrane
   enzyme: bifunctional phytoene synthase/lycopene cyclase [Zea mays], encoded by PSY1 (ZEAMMB73_Zm00001d036345)
   enzyme: bifunctional phytoene synthase/lycopene cyclase [Botryococcus braunii], encoded by LOS (A0A142ZC57)
2. prephytoene diphosphate => 15-cis-phytoene + diphosphate (EC 2.5.1.32; RXNARA-8002)
   enzyme: phytoene synthase [Narcissus pseudonarcissus], encoded by PSY (P53797); located in thylakoid membrane
   enzyme: bifunctional phytoene synthase/lycopene cyclase [Streptomyces griseus], encoded by crtB (P54977)
   enzyme: bifunctional phytoene synthase/lycopene cyclase [Synechococcus elongatus], encoded by crtB (Synpcc7942_1984)
   enzyme: bifunctional phytoene synthase/lycopene cyclase [Xanthophyllomyces dendrorhous], encoded by crtYB (Q7Z859)
   enzyme: bifunctional phytoene synthase/lycopene cyclase [Myxococcus xanthus], encoded by crtB (Q50892)
   enzyme: bifunctional phytoene synthase/lycopene cyclase [Rhodobacter capsulatus], encoded by crtB (RCAP_rcc00680)
   enzyme: bifunctional phytoene synthase/lycopene cyclase [Arabidopsis thaliana], encoded by PSY (At5g17230)
   enzyme: bifunctional phytoene synthase/lycopene cyclase [Zea mays], encoded by PSY1 (ZEAMMB73_Zm00001d036345)
3. 15-cis-phytoene + an oxidized unknown electron carrier => all-trans phytofluene + a reduced unknown electron carrier (EC 1.14.99.-; RXN-8023)
   enzyme: all-trans-phytoene desaturase [Rubrivivax gelatinosus], encoded by crtI (Q9JP98)
   enzyme: 15-cis-phytoene desaturase [Neurospora crassa], encoded by al-1 (NCU00552)
4. all-trans phytofluene + an oxidized unknown electron carrier => all-trans-ζ-carotene + a reduced unknown electron carrier (EC 1.14.99.-; RXN-8024)
   enzyme: all-trans phytofluene desaturase [Neurospora crassa], encoded by al-1 (NCU00552)
   enzyme: phytofluene desaturase [Rubrivivax gelatinosus], encoded by crtI (Q9JP98)
5. all-trans-ζ-carotene + an oxidized unknown electron carrier => all-trans neurosporene + a reduced unknown electron carrier (EC 1.14.99.30; RXN-8022)
   enzyme: all-trans-ζ-carotene desaturase [Rubrivivax gelatinosus], encoded by crtI (Q9JP98)
   enzyme: all-trans-ζ-carotene desaturase [Myxococcus xanthus], encoded by crtIb (Q02861)
   enzyme: ζ-carotene desaturase [Neurospora crassa], encoded by al-1 (NCU00552)

Genes (8): crtB, crtYB, PSY, PSY1, LOS, crtI, al-1, crtIb
